Type: protein
Organism: Homo sapiens

Curated causal relations that act on it:
- DCAF12 (DDB1- and CUL4-associated factor 12) destabilizes [this protein] by binding.
  Evidence (PMID 31267705; Homo sapiens, A-375 cell): The CRL4‐DCAF12 E3 ubiquitin ligase degrades MAGE‐A3/6
- Cullin4-RBX1-DDB1 (complex: RBX1, CUL4A, DDB1, CRBN) destabilizes [this protein] by polyubiquitination.
  Evidence (PMID 31267705; Homo sapiens, A-375 cell): The CRL4‐DCAF12 E3 ubiquitin ligase degrades MAGE‐A3/6

Regulated entity: MAGEA3
Identifier: P43357
Protein name: Melanoma-associated antigen 3